iRC1080: Intracellular source/sink
Organism: Chlamydomonas reinhardtii
1 reaction.

Boundary reactions, chloroplast, enters the system: Starch n=300 repeat units (80 repeat units amylose, 220 repeat units amylopectin, corresponds to maize starch).